# IL31RA
Type: protein
Organism: Homo sapiens
Identifier: Q8NI17
Protein name: Interleukin-31 receptor subunit alpha

Targets:
1. IL31RA up-regulates JAK1 by binding. PMID 18926762
2. IL31RA up-regulates JAK2 by binding. PMID 18926762